L-tryptophan biosynthesis in Christiangramia forsetii (strain DSM 17595 / CGMCC 1.15422 / KT0803) (Gramella forsetii)

Class: Amino-acid biosynthesis

Sub-pathway: L-tryptophan from chorismate
Step 2 of 5: Anthranilate phosphoribosyltransferase, gene trpD (GFO_2670), UniProt A0M4T1, EC 2.4.2.18
  N-(5-phospho-beta-D-ribosyl)anthranilate + diphosphate = 5-phospho-alpha-D-ribose 1-diphosphate + anthranilate [RHEA:11768]
  Cofactors: Mg(2+)
  Evidence for the pathway: by sequence model
Step 5 of 5: Tryptophan synthase alpha chain, gene trpA (GFO_2674), UniProt A0M4T5, EC 4.2.1.20
  (1S,2R)-1-C-(indol-3-yl)glycerol 3-phosphate + L-serine = D-glyceraldehyde 3-phosphate + L-tryptophan + H2O [RHEA:10532]
  Function: The alpha subunit is responsible for the aldol cleavage of indoleglycerol phosphate to indole and glyceraldehyde 3-phosphate.
  Evidence for the pathway: by sequence model
